MNXR102725: Phosphatidylinositol-4,5-bisphosphate 5-phosphatase (C18:2, C18:1)

Reaction: 1-Phosphatidyl-1D-myo-inositol 4-phosphate (homo sapiens, C18:2, C18:1) (MNXM146482) + phosphate (MNXM9) = Phosphatidylinositol 4,5-bisphosphate (homo sapiens, C18:2, C18:1) (MNXM147600) + H2O (WATER)
Not balanced or not checked.
Compounds:
- 1-Phosphatidyl-1D-myo-inositol 4-phosphate (homo sapiens, C18:2, C18:1) (MNXM146482; biggM:pail4p_hs_18_2_18_1)
- phosphate (MNXM9; chebi:43474), HO4P, charge -2, SMILES [H]OP(=O)([O-])[O-]
- Phosphatidylinositol 4,5-bisphosphate (homo sapiens, C18:2, C18:1) (MNXM147600; biggM:pail45p_hs_18_2_18_1)
- H2O (WATER; mnx:WATER), H2O, charge 0, SMILES [H]O[H]

The same reaction in each source database:
- BiGG PI45P5P_18_2_18_1 (Phosphatidylinositol-4,5-bisphosphate 5-phosphatase (C18:2, C18:1)): Phosphate + 1-Phosphatidyl-1D-myo-inositol 4-phosphate (homo sapiens, C18:2, C18:1) = H2O H2O + Phosphatidylinositol 4,5-bisphosphate (homo sapiens, C18:2, C18:1)
